Calcium (part 3 of 5)
Homo sapiens, Comparative Toxicogenomics Database, MeSH D002118

- PTH protein modified form results in increased abundance of Calcium (PMID 16094769)
- Calcium affects the reaction [(N)-methanocarba-2MeSADP results in increased phosphorylation of PTK2B protein] (PMID 16236484)
- Calcium promotes the reaction [Ibandronic Acid results in decreased prenylation of RAP1A protein] (PMID 18190680)
- RAPGEF3 protein promotes the reaction [Benzo(a)pyrene results in increased transport of Calcium] (PMID 22167199)
- dorsomorphin inhibits the reaction [[Resveratrol results in increased abundance of Calcium] which results in decreased expression of RPS6KB1 protein modified form] (PMID 23680031)
- [Resveratrol results in increased abundance of Calcium] which results in decreased expression of RPS6KB1 protein modified form (PMID 23680031)
- dorsomorphin inhibits the reaction [[Resveratrol results in increased abundance of Calcium] which results in increased activity of RPTOR protein modified form] (PMID 23680031)
- [Resveratrol results in increased abundance of Calcium] which results in increased activity of RPTOR protein modified form (PMID 23680031)
- [Caffeine results in increased activity of RYR1 protein] which affects the localization of Calcium (PMID 21485675)
- [chlorocresol results in increased activity of RYR1 protein] which affects the localization of Calcium (PMID 21485675)
- [chlorocresol results in increased activity of RYR1 protein] which results in increased transport of Calcium (PMID 17707769)
- Dantrolene inhibits the reaction [[chlorocresol results in increased activity of RYR1 protein] which results in increased transport of Calcium] (PMID 17707769)
- [Halothane results in increased activity of RYR1 protein] which affects the localization of Calcium (PMID 21485675)
- RYR1 gene mutant form results in increased abundance of Calcium (PMID 19191329)
- [RYR1 protein co-treated with 2,3,6,2',3',6'-hexachlorobiphenyl] affects the susceptibility to Calcium (PMID 18954145)
- RYR1 protein mutant form results in increased secretion of Calcium (PMID 18719443)
- RYR1 protein polymorphism affects the abundance of Calcium (PMID 16372898)
- RYR1 protein polymorphism affects the reaction [Caffeine results in increased secretion of Calcium] (PMID 16372898)
- RYR1 protein polymorphism affects the reaction [chlorocresol results in increased secretion of Calcium] (PMID 16372898)
- Calcium binds to and affects the folding of S100A13 protein (PMID 16766622)
- [Calcium co-treated with Copper] binds to and affects the folding of S100A13 protein (PMID 16766622)
- [Zinc binds to S100A2 protein] inhibits the reaction [Calcium binds to S100A2 protein] (PMID 17239974)
- S100A6 protein affects the susceptibility to Calcium (PMID 15068510)
- Calcium binds to [S100A8 protein binds to S100A9 protein] (PMID 17050004)
- [Zinc co-treated with Calcium] binds to [S100A8 protein binds to S100A9 protein] (PMID 17050004)
- SCT protein results in increased abundance of Calcium (PMID 1220513)
- SEC61A1 protein results in increased transport of Calcium (PMID 26085089)
- [SEC61A1 protein results in increased transport of Calcium] which results in increased susceptibility to Thapsigargin (PMID 26085089)
- afimoxifene inhibits the reaction [Calcium results in increased expression of SLC2A2 mRNA] (PMID 39507056)
- Calcium inhibits the reaction [SLC8A1 protein results in increased uptake of Nickel] (PMID 10329968)
- SOD1 protein mutant form promotes the reaction [SOD1 protein binds to Calcium] (PMID 19227972)
- STIM1 protein affects the abundance of Calcium (PMID 18439569)
- Rosiglitazone inhibits the reaction [TBXA2R protein results in increased transport of Calcium] (PMID 16499875)
- TBXA2R protein results in increased transport of Calcium (PMID 16499875)
- Troglitazone inhibits the reaction [TBXA2R protein results in increased transport of Calcium] (PMID 16499875)
- TGFA protein results in increased abundance of Calcium (PMID 11527950)
- TGFB1 protein results in increased abundance of Calcium (PMID 15703175)
- NPS R-467 promotes the reaction [Calcium results in increased expression of TGM1 mRNA] (PMID 10469331)
- TNNC1 protein binds to Calcium (PMID 18212018)
- TP53 protein affects the localization of Calcium (PMID 15059885)
- [2-chloroethyl ethyl sulfide results in increased activity of TRPA1 protein] which results in increased uptake of Calcium (PMID 27738742)
- 4-(4-chlorophenyl)-3-methylbut-3-en-2-oxime inhibits the reaction [[2-chloroethyl ethyl sulfide results in increased activity of TRPA1 protein] which results in increased uptake of Calcium] (PMID 27738742)
- 4-(4-chlorophenyl)-3-methylbut-3-en-2-oxime inhibits the reaction [[Mustard Gas results in increased activity of TRPA1 protein] which results in increased uptake of Calcium] (PMID 27738742)
- Acetylcysteine inhibits the reaction [[allyl isothiocyanate results in increased activity of TRPA1 protein] which results in increased uptake of Calcium] (PMID 27738742)
- Acetylcysteine inhibits the reaction [[Mustard Gas results in increased activity of TRPA1 protein] which results in increased uptake of Calcium] (PMID 27738742)
- [allyl isothiocyanate results in increased activity of TRPA1 protein] which results in increased uptake of Calcium (PMID 27738742)
- [cannabidivarin results in increased activity of TRPA1 protein] which results in increased uptake of Calcium (PMID 31096838)
- [Cannabinol results in increased activity of TRPA1 protein] which results in increased uptake of Calcium (PMID 31096838)
- [cinnamaldehyde results in increased activity of TRPA1 protein] which results in increased transport of Calcium (PMID 22863862)
- [cyclohexyl carbamic acid 3'-carbamoylbiphenyl-3-yl ester co-treated with TRPA1 protein] results in increased uptake of Calcium (PMID 17314320)
- Dithiothreitol inhibits the reaction [[hydroquinone results in increased activity of TRPA1 protein] which results in increased import of Calcium] (PMID 28790335)
- [hydroquinone results in increased activity of TRPA1 protein] which results in increased import of Calcium (PMID 28790335)
- [Mustard Gas results in increased activity of TRPA1 protein] which results in increased uptake of Calcium (PMID 27738742)
- mustard oil promotes the reaction [[hydroquinone results in increased activity of TRPA1 protein] which results in increased import of Calcium] (PMID 28790335)
- [Pyruvaldehyde results in increased activity of TRPA1 protein] which results in increased transport of Calcium (PMID 22863862)
- TRPA1 mRNA affects the reaction [Acrolein results in increased uptake of Calcium] (PMID 19507004)
- TRPA1 mRNA affects the reaction [allyl isothiocyanate results in increased uptake of Calcium] (PMID 19507004)
- TRPA1 mRNA affects the reaction [cinnamaldehyde results in increased uptake of Calcium] (PMID 19507004)
- [Vehicle Emissions results in increased activity of TRPA1 protein] which results in increased import of Calcium (PMID 30945539)
- TRPC1 protein results in increased import of Calcium (PMID 24953315)
- 1-oleoyl-2-acetylglycerol affects the reaction [TRPC3 protein affects the transport of Calcium] (PMID 17351372)
- 1-oleoyl-2-acetylglycerol promotes the reaction [TRPC3 protein results in increased transport of Calcium] (PMID 12700192)
- Thapsigargin promotes the reaction [TRPC3 protein results in increased transport of Calcium] (PMID 12700192)
- TRPC3 protein affects the transport of Calcium (PMID 17351372)
- TRPC3 protein results in increased transport of Calcium (PMID 12700192, 12736256)
- TRPC4 protein affects the reaction [Arachidonic Acid results in increased transport of Calcium] (PMID 11830588)
- TRPC4 protein affects the reaction [Carbachol results in increased transport of Calcium] (PMID 11830588)
- 1-oleoyl-2-acetylglycerol affects the reaction [TRPC5 protein affects the transport of Calcium] (PMID 17351372)
- 2-aminoethoxydiphenyl borate promotes the reaction [Resveratrol inhibits the reaction [Gadolinium promotes the reaction [TRPC5 protein results in increased transport of Calcium]]] (PMID 21127073)
- Ascorbic Acid inhibits the reaction [Gadolinium promotes the reaction [TRPC5 protein results in increased transport of Calcium]] (PMID 21127073)
- Ascorbic Acid inhibits the reaction [Hydrogen Peroxide promotes the reaction [TRPC5 protein results in increased transport of Calcium]] (PMID 21127073)
- Calcium promotes the reaction [Resveratrol inhibits the reaction [Gadolinium promotes the reaction [TRPC5 protein results in increased transport of Calcium]]] (PMID 21127073)
- Carbachol promotes the reaction [TRPC5 protein results in increased transport of Calcium] (PMID 21127073)
- Diethylstilbestrol inhibits the reaction [TRPC5 protein results in increased transport of Calcium] (PMID 21127073)
- Gadolinium promotes the reaction [TRPC5 protein results in increased transport of Calcium] (PMID 21127073)
- Gallic Acid inhibits the reaction [Gadolinium promotes the reaction [TRPC5 protein results in increased transport of Calcium]] (PMID 21127073)
- Gallic Acid inhibits the reaction [Hydrogen Peroxide promotes the reaction [TRPC5 protein results in increased transport of Calcium]] (PMID 21127073)
- Hydrogen Peroxide promotes the reaction [TRPC5 protein results in increased transport of Calcium] (PMID 21127073)
- Lysophosphatidylcholines promotes the reaction [TRPC5 protein results in increased transport of Calcium] (PMID 21127073)
- Resveratrol inhibits the reaction [Carbachol promotes the reaction [TRPC5 protein results in increased transport of Calcium]] (PMID 21127073)
- Resveratrol inhibits the reaction [Gadolinium promotes the reaction [TRPC5 protein results in increased transport of Calcium]] (PMID 21127073)
- Resveratrol inhibits the reaction [Hydrogen Peroxide promotes the reaction [TRPC5 protein results in increased transport of Calcium]] (PMID 21127073)
- Resveratrol inhibits the reaction [Lysophosphatidylcholines promotes the reaction [TRPC5 protein results in increased transport of Calcium]] (PMID 21127073)
- Resveratrol inhibits the reaction [TRPC5 protein results in increased transport of Calcium] (PMID 21127073)
- Resveratrol promotes the reaction [Ascorbic Acid inhibits the reaction [Gadolinium promotes the reaction [TRPC5 protein results in increased transport of Calcium]]] (PMID 21127073)
- TRPC5 protein affects the transport of Calcium (PMID 17351372)
- TRPC5 protein results in increased transport of Calcium (PMID 21127073)
- [Diglycerides results in increased activity of TRPC6 protein] which results in increased abundance of Calcium (PMID 14551041)
- [Flufenamic Acid results in increased activity of TRPC6 protein] which results in increased uptake of Calcium (PMID 21562303)
- TRPC6 protein affects the transport of Calcium (PMID 18209485)
- TRPC6 protein results in increased uptake of Calcium (PMID 21562303)
- VEGFA protein promotes the reaction [[Diglycerides results in increased activity of TRPC6 protein] which results in increased abundance of Calcium] (PMID 14551041)
- [Clotrimazole results in decreased activity of TRPM2 protein] inhibits the reaction [Mustard Gas results in increased abundance of Calcium] (PMID 22036725)
- [Econazole results in decreased activity of TRPM2 protein] inhibits the reaction [Mustard Gas results in increased abundance of Calcium] (PMID 22036725)
- TRPM2 protein affects the reaction [Mustard Gas results in increased abundance of Calcium] (PMID 22036725)
- TRPM2 protein results in increased transport of Calcium (PMID 12529379)
- Gadolinium inhibits the reaction [TRPM6 protein affects the reaction [1-oleoyl-2-acetylglycerol results in increased transport of Calcium]] (PMID 11988098)
- Lanthanum inhibits the reaction [TRPM6 protein affects the reaction [1-oleoyl-2-acetylglycerol results in increased transport of Calcium]] (PMID 11988098)
- TRPM6 protein affects the reaction [1-oleoyl-2-acetylglycerol results in increased transport of Calcium] (PMID 11988098)
- TRPM6 protein affects the reaction [1-stearoyl-2-arachidonoylglycerol results in increased transport of Calcium] (PMID 11988098)
- Magnesium inhibits the reaction [TRPM7 protein results in increased abundance of Calcium] (PMID 19515901)
- TRPM7 protein results in increased abundance of Calcium (PMID 19515901)
- Calcium deficiency inhibits the reaction [Praziquantel results in increased activity of TRPM8 protein] (PMID 29054683)
- icilin promotes the reaction [TRPM8 protein results in increased transport of Calcium] (PMID 17517434)
- [icilin results in increased activity of TRPM8 protein] which results in increased transport of Calcium (PMID 16174775)
- [Menthol analog binds to and results in increased activity of TRPM8 protein] which results in increased transport of Calcium (PMID 17517434)
- Menthol promotes the reaction [TRPM8 protein results in increased transport of Calcium] (PMID 17517434, 18485891, 18524940)
- [Menthol results in increased activity of TRPM8 protein] which results in increased transport of Calcium (PMID 16174775)
- TRPM8 protein results in increased transport of Calcium (PMID 17517434, 18485891, 18524940)
- 3-(4-t-butylphenyl)-N-(2,3-dihydrobenzo(b)(1,4)dioxin-6-yl)acrylamide inhibits the reaction [anandamide promotes the reaction [TRPV1 protein results in increased uptake of Calcium]] (PMID 15615864)
- 3-(4-t-butylphenyl)-N-(2,3-dihydrobenzo(b)(1,4)dioxin-6-yl)acrylamide inhibits the reaction [arachidonyl dopamine promotes the reaction [TRPV1 protein results in increased uptake of Calcium]] (PMID 15615864)
- 3-(4-t-butylphenyl)-N-(2,3-dihydrobenzo(b)(1,4)dioxin-6-yl)acrylamide inhibits the reaction [N-oleoyldopamine promotes the reaction [TRPV1 protein results in increased uptake of Calcium]] (PMID 15615864)
- 3-(4-t-butylphenyl)-N-(2,3-dihydrobenzo(b)(1,4)dioxin-6-yl)acrylamide inhibits the reaction [Protons promotes the reaction [TRPV1 protein results in increased uptake of Calcium]] (PMID 15615864)
- [arachidonyl dopamine results in increased activity of TRPV1 protein] which results in increased uptake of Calcium (PMID 12569099)
- [cannabichromene results in increased activity of TRPV1 protein] which results in increased uptake of Calcium (PMID 31096838)
- [cannabidiolic acid results in increased activity of TRPV1 protein] which results in increased uptake of Calcium (PMID 31096838)
- Cannabidiol inhibits the reaction [[Capsaicin binds to TRPV1 protein] which results in increased uptake of Calcium] (PMID 11606325)
- Cannabidiol inhibits the reaction [[resiniferatoxin binds to TRPV1 protein] which results in increased uptake of Calcium] (PMID 11606325)
- [Cannabidiol results in increased activity of TRPV1 protein] which results in increased uptake of Calcium (PMID 11606325, 31096838)
- [cannabidivarin results in increased activity of TRPV1 protein] which results in increased uptake of Calcium (PMID 31096838)
- [cannabigerolic acid results in increased activity of TRPV1 protein] which results in increased uptake of Calcium (PMID 31096838)
- [cannabigerol results in increased activity of TRPV1 protein] which results in increased uptake of Calcium (PMID 31096838)
- [Capsaicin binds to and results in increased activity of TRPV1 protein] which results in increased abundance of Calcium (PMID 16597917)
- [Capsaicin binds to TRPV1 protein] which results in increased uptake of Calcium (PMID 11606325)
- Capsaicin promotes the reaction [TRPV1 protein results in increased abundance of Calcium] (PMID 18230619)
- Capsaicin promotes the reaction [TRPV1 protein results in increased uptake of Calcium] (PMID 17442041)
- [Capsaicin results in increased activity of TRPV1 protein] which results in increased abundance of Calcium (PMID 16793902)
- [Capsaicin results in increased activity of TRPV1 protein] which results in increased import of Calcium (PMID 28790335)
- [Capsaicin results in increased activity of TRPV1 protein] which results in increased uptake of Calcium (PMID 12569099, 31096838)
- [Capsaicin results in increased activity of TRPV1] which results in increased uptake of Calcium (PMID 12886029)
- capsazepine inhibits the reaction [[Cannabidiol results in increased activity of TRPV1 protein] which results in increased uptake of Calcium] (PMID 11606325)
- capsazepine inhibits the reaction [Capsaicin promotes the reaction [TRPV1 protein results in increased abundance of Calcium]] (PMID 18230619)
- capsazepine inhibits the reaction [Capsaicin promotes the reaction [TRPV1 protein results in increased uptake of Calcium]] (PMID 17442041)
- capsazepine inhibits the reaction [Sodium affects the reaction [TRPV1 protein results in increased abundance of Calcium]] (PMID 18230619)
- Edetic Acid inhibits the reaction [Capsaicin promotes the reaction [TRPV1 protein results in increased uptake of Calcium]] (PMID 17442041)
- iodoresiniferatoxin inhibits the reaction [Capsaicin promotes the reaction [TRPV1 protein results in increased abundance of Calcium]] (PMID 18230619)
- iodoresiniferatoxin inhibits the reaction [[N-oleoyldopamine results in increased activity of TRPV1 protein] which results in increased uptake of Calcium] (PMID 12569099)
- iodoresiniferatoxin inhibits the reaction [Sodium affects the reaction [TRPV1 protein results in increased abundance of Calcium]] (PMID 18230619)
- [N-oleoyldopamine results in increased activity of TRPV1 protein] which results in increased uptake of Calcium (PMID 12569099)
- [nonivamide binds to and results in increased activity of TRPV1 protein] which results in increased abundance of Calcium (PMID 17332266)
- [resiniferatoxin binds to and results in increased activity of TRPV1 protein] which results in increased abundance of Calcium (PMID 16597917)
- [resiniferatoxin binds to TRPV1 protein] which results in increased uptake of Calcium (PMID 11606325)
- Ruthenium Red inhibits the reaction [Capsaicin promotes the reaction [TRPV1 protein results in increased abundance of Calcium]] (PMID 18230619)
- Ruthenium Red inhibits the reaction [Sodium affects the reaction [TRPV1 protein results in increased abundance of Calcium]] (PMID 18230619)
- Sodium affects the reaction [TRPV1 protein results in increased abundance of Calcium] (PMID 18230619)
- TRPV1 promotes the reaction [Capsaicin results in increased uptake of Calcium] (PMID 19602228)
- TRPV1 protein affects the import of Calcium (PMID 17508023)
- [cannabichromene results in increased activity of TRPV2 protein] which results in increased uptake of Calcium (PMID 31096838)
- [cannabidiolic acid results in increased activity of TRPV2 protein] which results in increased uptake of Calcium (PMID 31096838)
- [Cannabidiol results in increased activity of TRPV2 protein] which results in increased uptake of Calcium (PMID 31096838)
- [cannabidivarin results in increased activity of TRPV2 protein] which results in increased uptake of Calcium (PMID 31096838)
- TRPV4 protein promotes the reaction [phorbol-12,13-didecanoate results in increased import of Calcium] (PMID 18355916)
- TRPV5 protein results in increased uptake of Calcium (PMID 23747339)
- 4-O-methyl-12-O-tetradecanoylphorbol 13-acetate inhibits the reaction [Tamoxifen inhibits the reaction [TRPV6 protein results in increased uptake of Calcium]] (PMID 19996302)
- Cadmium inhibits the reaction [TRPV6 protein results in increased uptake of Calcium] (PMID 21146870)
- calphostin C inhibits the reaction [TRPV6 protein results in increased uptake of Calcium] (PMID 19996302)
- Gadolinium inhibits the reaction [TRPV6 protein results in increased uptake of Calcium] (PMID 21146870)
- Lanthanum inhibits the reaction [TRPV6 protein results in increased uptake of Calcium] (PMID 21146870)
- Tamoxifen inhibits the reaction [TRPV6 protein results in increased uptake of Calcium] (PMID 19996302)
- TRPV6 protein promotes the reaction [Capsaicin results in increased abundance of Calcium] (PMID 17292493)
- TRPV6 protein results in increased transport of Calcium (PMID 12584203)
- TRPV6 protein results in increased uptake of Calcium (PMID 19996302, 21146870)
- TXN2 protein results in decreased susceptibility to Calcium (PMID 18550601)
- UMOD protein binds to Calcium (PMID 35263610)
- Calcium affects the reaction [Morphine results in increased expression of USP15 mRNA] (PMID 24068670)
- VDR gene polymorphism affects the metabolism of Calcium (PMID 15883634, 16048257)
- VDR gene polymorphism affects the susceptibility to Calcium (PMID 15861036)
- VEGFA protein results in increased abundance of Calcium (PMID 30524369)

Effects on cell and tissue processes:
- 1-Methyl-4-phenylpyridinium promotes the reaction [Calcium results in increased activation of cysteine-type endopeptidase activity], in Neural Stem Cells, Cell Line, Tumor (PMID 27957685)
- Calcium results in increased activation of cysteine-type endopeptidase activity, in Neural Stem Cells, Cell Line, Tumor (PMID 27957685)
- Flufenamic Acid inhibits the reaction [1-Methyl-4-phenylpyridinium promotes the reaction [Calcium results in increased activation of cysteine-type endopeptidase activity]], in Neural Stem Cells, Cell Line, Tumor (PMID 27957685)
- Calcium affects the reaction [Carvedilol results in increased apoptotic process], in Hepatocytes, Cell Line, Tumor (PMID 17917717)
- Calcium affects the reaction [Desipramine results in increased apoptotic process], in Prostate, Cell Line, Tumor (PMID 18606486)
- Calcium affects the reaction [Pilocarpine results in increased apoptotic process], in Skin, Fibroblasts (PMID 19927300)
- [Digoxin results in increased abundance of Calcium] which results in increased apoptotic process, in Prostate, Cell Line, Tumor (PMID 10919654)
- Lithium inhibits the reaction [[Monensin results in increased abundance of Calcium] which results in increased apoptotic process], in Olfactory Mucosa, Neural Stem Cells (PMID 20799912)
- [Monensin results in increased abundance of Calcium] which results in increased apoptotic process, in Olfactory Mucosa, Neural Stem Cells (PMID 20799912)
- [oleandrin results in increased abundance of Calcium] which results in increased apoptotic process, in Prostate, Cell Line, Tumor (PMID 10919654)
- [Ouabain results in increased abundance of Calcium] which results in increased apoptotic process, in Prostate, Cell Line, Tumor (PMID 10919654)
- Calcium affects the reaction [Snake Venoms results in increased blood coagulation, fibrin clot formation] (PMID 30471431)
- Calcium affects the reaction [[Snake Venoms results in increased positive regulation of coagulation] which results in increased blood coagulation, fibrin clot formation] (PMID 30471431)
- Cannabidiol affects the reaction [[Potassium Chloride results in increased calcium channel activity] which results in increased abundance of Calcium], in Pluripotent Stem Cells, Cells, Cultured, Neurons, Cytosol (PMID 32733202)
- Cannabidiol affects the reaction [[Potassium Chloride results in increased calcium channel activity] which results in increased uptake of Calcium], in Pluripotent Stem Cells, Cells, Cultured, Neurons (PMID 32733202)
- Dronabinol affects the reaction [[Histamine results in increased calcium channel activity] which results in increased abundance of Calcium], in Pluripotent Stem Cells, Cells, Cultured, Neurons, Cytosol (PMID 32733202)
- Dronabinol affects the reaction [[Potassium Chloride results in increased calcium channel activity] which results in increased abundance of Calcium], in Pluripotent Stem Cells, Cells, Cultured, Neurons, Cytosol (PMID 32733202)
- Dronabinol inhibits the reaction [[Potassium Chloride results in increased calcium channel activity] which results in increased uptake of Calcium], in Pluripotent Stem Cells, Cells, Cultured, Neurons (PMID 32733202)
- EG-018 affects the reaction [[Histamine results in increased calcium channel activity] which results in increased abundance of Calcium], in Pluripotent Stem Cells, Cells, Cultured, Neurons, Cytosol (PMID 32733202)
- EG-018 affects the reaction [[Potassium Chloride results in increased calcium channel activity] which results in increased abundance of Calcium], in Pluripotent Stem Cells, Cells, Cultured, Neurons, Cytosol (PMID 32733202)
- EG-018 inhibits the reaction [[Potassium Chloride results in increased calcium channel activity] which results in increased uptake of Calcium], in Pluripotent Stem Cells, Cells, Cultured, Neurons (PMID 32733202)
- [Histamine results in increased calcium channel activity] which results in increased abundance of Calcium, in Pluripotent Stem Cells, Cells, Cultured, Neurons, Cytosol (PMID 32733202)
- [Potassium Chloride results in increased calcium channel activity] which results in increased abundance of Calcium, in Pluripotent Stem Cells, Cells, Cultured, Neurons, Cytosol (PMID 32733202)
- THJ-018 affects the reaction [[Histamine results in increased calcium channel activity] which results in increased abundance of Calcium], in Pluripotent Stem Cells, Cells, Cultured, Neurons, Cytosol (PMID 32733202)
- THJ-018 affects the reaction [[Potassium Chloride results in increased calcium channel activity] which results in increased abundance of Calcium], in Pluripotent Stem Cells, Cells, Cultured, Neurons, Cytosol (PMID 32733202)
- [Environmental Pollutants results in decreased calcium ion homeostasis] which results in increased abundance of Calcium, in Blood (PMID 27592743)
- SOX5 protein inhibits the reaction [[Warfarin affects calcium ion homeostasis] which results in increased abundance of Calcium], in Aortic Valve, Cells, Cultured (PMID 34520801)
- [Vitamin D results in increased calcium ion homeostasis] which results in increased abundance of Calcium, in Urine (PMID 21556746)
- [Warfarin affects calcium ion homeostasis] which results in increased abundance of Calcium, in Aortic Valve, Cells, Cultured (PMID 34520801)
- [[cannabichromene results in increased activity of TRPA1 protein] which results in increased calcium ion import] which results in increased uptake of Calcium, in HEK293 Cells (PMID 31096838)
- [[cannabichromene results in increased activity of TRPV1 protein] which results in increased calcium ion import] which results in increased uptake of Calcium, in HEK293 Cells (PMID 31096838)
- [[cannabichromene results in increased activity of TRPV2 protein] which results in increased calcium ion import] which results in increased uptake of Calcium, in HEK293 Cells (PMID 31096838)
- [[cannabidiolic acid results in increased activity of TRPA1 protein] which results in increased calcium ion import] which results in increased uptake of Calcium, in HEK293 Cells (PMID 31096838)
- [[cannabidiolic acid results in increased activity of TRPV1 protein] which results in increased calcium ion import] which results in increased uptake of Calcium, in HEK293 Cells (PMID 31096838)
- [[Cannabidiol results in increased activity of TRPV1 protein] which results in increased calcium ion import] which results in increased uptake of Calcium, in HEK293 Cells (PMID 31096838)
- [[Cannabidiol results in increased activity of TRPV2 protein] which results in increased calcium ion import] which results in increased uptake of Calcium, in HEK293 Cells (PMID 31096838)
- [[cannabidivarin results in increased activity of TRPA1 protein] which results in increased calcium ion import] which results in increased uptake of Calcium, in HEK293 Cells (PMID 31096838)
- [[cannabidivarin results in increased activity of TRPV1 protein] which results in increased calcium ion import] which results in increased uptake of Calcium, in HEK293 Cells (PMID 31096838)
- [[cannabidivarin results in increased activity of TRPV2 protein] which results in increased calcium ion import] which results in increased uptake of Calcium, in HEK293 Cells (PMID 31096838)
- [[cannabigerolic acid results in increased activity of TRPV1 protein] which results in increased calcium ion import] which results in increased uptake of Calcium, in HEK293 Cells (PMID 31096838)
